One subsystem of OptFlux repository model iAI549, a genome-scale metabolic model of an organism that the file does not name: 33 reactions and 60 genes.

- Acetate [extra_organism] + H [extra_organism] <-> Acetate [cytosol] + H [cytosol]. acetate transport inout via proton symport, no gene assigned.
- Antimonite [cytosol] -> Antimonite [extra_organism]. antimonite transporter via uniport, encoded by 437.
- Arsenate [cytosol] -> Arsenate [extra_organism]. Arsenate transporter, encoded by 437.
- arsenite [cytosol] -> arsenite [extra_organism]. arsenite transporter via uniport, encoded by 248 or 437.
- ADP [cytosol] + Phosphate [cytosol] + 3 H [extra_organism] <-> ATP [cytosol] + 2 H [cytosol] + H2O [cytosol]. ATPase, encoded by 130 and 131 and 132 and 133 and 134 and 135 and 136 and 137.
- ATP [cytosol] + H2O [cytosol] + Cob I alamin [extra_organism] -> ADP [cytosol] + Cob I alamin [cytosol] + H [cytosol] + Phosphate [cytosol]. Cob 1 alamin transport via ABC system (EC 3.6.3.33), encoded by (162 or 525) and (163 or 526) and (431 or 161 or 480 or 524).
- Citrate [extra_organism] + H [extra_organism] <-> Citrate [cytosol] + H [cytosol]. citrate transport inout via proton symport, no gene assigned.
- CO2 [extra_organism] <-> CO2 [cytosol]. CO2 transport out via diffusion, no gene assigned.
- Co2 [cytosol] <-> Co2 [extra_organism]. cobalt transport inout via permease no H, encoded by 82 or 142.
- ATP [cytosol] + H2O [cytosol] + Cu2 [extra_organism] -> ADP [cytosol] + Cu2 [cytosol] + H [cytosol] + Phosphate [cytosol]. Copper transport via ABC system (EC 3.6.3.4), encoded by 271.
- ATP [cytosol] + H2O [cytosol] + Fe2 [extra_organism] -> ADP [cytosol] + Fe2 [cytosol] + H [cytosol] + Phosphate [cytosol]. iron II transport via ABC system, encoded by 387.
- ATP [cytosol] + H2O [cytosol] + L Glutamine [extra_organism] -> ADP [cytosol] + L Glutamine [cytosol] + H [cytosol] + Phosphate [cytosol]. L glutamine transport via ABC system (EC 3.6.3.21), encoded by 81 and 80 and 79.
- Glycine betaine [extra_organism] + H [extra_organism] <-> Glycine betaine [cytosol] + H [cytosol]. betaine glycine betaine transport inout via proton symport, encoded by 344.
- H2O [extra_organism] <-> H2O [cytosol]. H2O transport via diffusion, no gene assigned.
- H2 [cytosol] <-> H2 [extra_organism]. hydrogen transport, no gene assigned.
- ATP [cytosol] + H2O [cytosol] + L Isoleucine [extra_organism] -> ADP [cytosol] + H [cytosol] + L Isoleucine [cytosol] + Phosphate [cytosol]. L isoleucine transport via ABC system, encoded by 261 or (263 and 264 and 265 and 266 and 267).
- ATP [cytosol] + H2O [cytosol] + L Leucine [extra_organism] -> ADP [cytosol] + H [cytosol] + L Leucine [cytosol] + Phosphate [cytosol]. L leucine transport via ABC system, encoded by 261 or (263 and 264 and 265 and 266 and 267).
- Mg [cytosol] <-> Mg [extra_organism]. magnesium transport inout via permease no H, encoded by 82 or 142.
- ATP [cytosol] + H2O [cytosol] + Mn2 [extra_organism] -> ADP [cytosol] + H [cytosol] + Mn2 [cytosol] + Phosphate [cytosol]. manganese transport via ABC system (EC 3.6.3.35), encoded by 155 and 157 and 156.
- ATP [cytosol] + H2O [cytosol] + Molybdate [extra_organism] -> ADP [cytosol] + H [cytosol] + Molybdate [cytosol] + Phosphate [cytosol]. molybdate transport via ABC system (EC 3.6.3.29), encoded by 496 and 497 and 498.
- N2 [cytosol] <-> N2 [extra_organism]. nitrogen transport diffusion, no gene assigned.
- Ammonium [extra_organism] <-> Ammonium [cytosol]. ammonium transport via diffusion, encoded by 291.
- ATP [cytosol] + H2O [cytosol] + Ni2 [extra_organism] -> ADP [cytosol] + H [cytosol] + Ni2 [cytosol] + Phosphate [cytosol]. nickel transport via ABC system (EC 3.6.3.24), encoded by (382 or 138 or 436) and (383 or 435) and (384 or 434) and (385 or 433) and (432 or 386).
- ATP [cytosol] + H2O [cytosol] + Phosphate [extra_organism] -> ADP [cytosol] + H [cytosol] + 2 Phosphate [cytosol]. phosphate transport via ABC system (EC 3.6.3.27), encoded by 31 and 32 and 33 and 34.
- H [extra_organism] + Phosphate [extra_organism] <-> H [cytosol] + Phosphate [cytosol]. phosphate transport inout via proton symporter, encoded by 8.
- H2O [cytosol] + Diphosphate [cytosol] -> 2 Phosphate [cytosol] + H [extra_organism]. inorganic diphosphatase one proton translocation (EC 3.6.1.1), encoded by 204 or 200.
- H [extra_organism] + L Proline [extra_organism] <-> H [cytosol] + L Proline [cytosol]. L proline transport inout via proton symport, encoded by 344.
- ATP [cytosol] + H2O [cytosol] + Sulfate [extra_organism] -> ADP [cytosol] + H [cytosol] + Phosphate [cytosol] + Sulfate [cytosol]. sulfate transport via ABC system (EC 3.6.3.25), encoded by 213.
- ATP [cytosol] + H2O [cytosol] + Thiosulfate [extra_organism] -> ADP [cytosol] + H [cytosol] + Phosphate [cytosol] + Thiosulfate [cytosol]. thiosulfate transport via ABC system (EC 3.6.3.25), encoded by 213.
- ATP [cytosol] + H2O [cytosol] + L Valine [extra_organism] -> ADP [cytosol] + H [cytosol] + Phosphate [cytosol] + L Valine [cytosol]. L valine transport via ABC system, encoded by 261 or (263 and 264 and 265 and 266 and 267).
- ATP [cytosol] + H2O [cytosol] + Zinc [extra_organism] -> ADP [cytosol] + H [cytosol] + Phosphate [cytosol] + Zinc [cytosol]. zinc transport in via ABC system, encoded by 155 and 157 and 156.
- H [extra_organism] + K [extra_organism] <-> H [cytosol] + K [cytosol]. potassium transport inout via proton symport, encoded by 180 or 406.
- K [cytosol] + Ammonium [extra_organism] -> Ammonium [cytosol] + K [extra_organism]. ammonium transport out via K antiport, encoded by 291.

Subsystem: Transport